Oxysterols derived from cholesterol (part 1 of 2)
Organism: Homo sapiens. WikiPathways WP4545.
Classified as: cerebrotendinous xanthomatosis; CD4-positive helper T cell; familial hypercholanemia pathway; cerebrotendinous xanthomatosis pathway; alpha-methylacyl-CoA racemase deficiency; classic metabolic pathway; Niemann-Pick disease type B; sterol regulatory element-binding protein signaling pathway; Niemann-Pick disease; congenital bile acid synthesis defect 6; Niemann-Pick disease type C1; D-bifunctional protein deficiency; cholesterol metabolic pathway; Niemann-Pick disease type A; congenital bile acid synthesis defect

The Oxysterol group of compounds are oxygenated derivatives of cholesterol or its sterol precursors, e.g. 7-dehydrocholesterol (7-DHC) or desmosterol. There are three mechanisms leading to the formation of oxysterols: 1) Enzymatically (first steps of sterol metabolism, being intermediates for the formation of steroid hormones, bile acids and 1,25-dihydroxyvitamin D3), 2) Non-enzymatically by encountering reactive oxygen species (ROS), providing a second pool of metabolites (this pool also includes oxidized cholesterol molecules taken in from diet), see https://www.wikipathways.org/instance/WP5064, and 3) Generation by the gut microflora and uptake through the enterohepatic circulation.

Previously oxysterols where though to be inactive metabolic intermediates, however recent findings have established that these metabolites are involved in cholesterol homoeostasis, can be ligands to nuclear and G protein-coupled receptors and biomarkers of diseases (for example Niemann-Pick disease).

This pathway drawing was inspired by Figure 3 of the review article by Griffiths et al. 2016, and has been extended with immune system, receptor agonists, steroidal alkaloid and biomarker information from the same paper. This pathway has been updated with Figure 1 from Griffiths et al. 2020 (green areas), Figure 2 (yellow area) and Figure 3 (blue area).

Steps of the pathway (the order is not curated; it follows the arrows of the diagram):
1. DHCR7 leads to SLOS (dashed line)
2. DHCR7 -- D8D7I (EBP) + ChEH (EPHX2) (Dimer formation)
3. CD4+ Th17 cells is converted to (IL-17A (IL17A), IL-17B (IL17B), IL-17C (IL17C), IL-17D (IL17D), IL-17E (IL25), IL-17F (IL17F)) (Research findings in Mouse (Mus musculus).; PMID 25092323)
4. 7-Dehydrocholesterol is converted to 7-Oxocholesterol (catalysed by CYP7A1)
5. 7-Dehydrocholesterol is converted to Cholesterol (catalysed by DHCR7)
6. 7-Oxocholesterol is converted to 26-Hydroxy-7-oxocholesterol (catalysed by CYP27A1)
7. 7-Oxocholesterol is converted to 7β-Hydroxycholesterol (catalysed by HSD11B1)
8. 26-Hydroxy-7-oxocholesterol is converted to 3β-Hydroxy-7-oxocholest-5-en- (25R)26-oic acid
9. 3β-Hydroxy-7-oxocholest-5-en- (25R)26-oic acid is converted to 3β-Hydroxy-7-oxochol-5-en- 24-oic acid (dashed line)
10. 3β-Hydroxy-7-oxocholest-5-en- (25R)26-oic acid is converted to 3β,7β-Dihydroxycholest-5-en(25R)26-oic acid (catalysed by HSD11B1; PMID 33246156)
11. 3β-Hydroxy-7-oxocholest-5-en- (25R)26-oic acid is converted to 3β,7β-Dihydroxycholest-5-en(25R)26-oic acid (catalysed by HSD11B2)
12. 3β-Hydroxy-7-oxochol-5-en- 24-oic acid is converted to 3β,7β-Dihydroxychol-5-en-24-oic acid (catalysed by HSD11B1; PMID 33246156)
13. 3β,7β-Dihydroxychol-5-en-24-oic acid is converted to BA-delta5-3beta,7beta-diol 7betaGlcNAc (catalysed by UGT3A1; PMID 33246156)
14. 3β,7β-Dihydroxychol-5-en-24-oic acid is converted to 3β-Hydroxy-7-oxochol-5-en- 24-oic acid (catalysed by HSD11B2)
15. BA-delta5-3beta,7beta-diol 7betaGlcNAc is converted to 3beta-hydroxy-7beta-N-acetylglucosaminyl chol-5-en-24-oyltaurine
16. BA-delta5-3beta,7beta-diol 7betaGlcNAc is converted to 3beta-Sulfooxy-7beta-N-acetylglucosaminyl chol-5-en-24-oic acid (catalysed by SULT2A1; EC:2.8.2.2; PMID 33246156)
17. BA-delta5-3beta,7beta-diol 7betaGlcNAc is converted to 3beta-hydroxy-7beta-N-acetylglucosaminyl chol-5-en-24-oylglycine
18. 3β,7β-Dihydroxycholest-5-en(25R)26-oic acid is converted to 3β,7β-Dihydroxychol-5-en-24-oic acid (dashed line)
19. 7β-Hydroxycholesterol is converted to 7β,(25R)26-Dihydroxycholesterol (catalysed by CYP27A1)
20. 7β,(25R)26-Dihydroxycholesterol is converted to 3β,7β-Dihydroxycholest-5-en(25R)26-oic acid (catalysed by CYP27A1)
21. 7β,(25R)26-Dihydroxycholesterol binds ROR-γt (RORC) ("7β,26-dihydroxycholesterol (7β,26-diHC), presumably the 25R-epimer, as a potent agonist for RORγt" Research findings in Mouse (Mus musculus) .; PMID 25092323)
22. Cholesterol is converted to 5α,6α-Epoxycholesterol
23. Cholesterol is converted to 24S-hydroxycholesterol (catalysed by CYP46A1; Rhea 22717; PMID 12543708, 14640697, 10377398, 18621681, 31698146, 24309898)
24. Cholesterol is converted to 7β-Hydroxycholesterol
25. Cholesterol is converted to 25-Hydroxycholesterol (catalysed by CH25H; Rhea 21105; PMID 12543708, 9852097, 31698146)
26. Cholesterol is converted to 25-Hydroxycholesterol (catalysed by CYP3A4; PMID 31698146, 21576599)
27. Cholesterol is converted to 7α-Hydroxycholesterol (catalysed by CYP7A1; Rhea 21813; 7α-hydroxylation; PMID 11013305, 2335522, 2384150, 31698146)
28. Cholesterol is converted to (25R)26-Hydroxycholesterol + CTX (catalysed by CYP27A1; Rhea 46401; PMID 31698146)
29. 5α,6α-Epoxycholesterol is converted to 5,6-epoxycholesterol sulfate (catalysed by SULT2B1; PMID 32696532)
30. 5α,6α-Epoxycholesterol + histamine is converted to Dendrogenin A (aminolysis reaction; PMID 23673625)
31. 5α,6α-Epoxycholesterol is converted to Cholestane-3β, 5α,6β-triol (catalysed by ChEH (EPHX2); PMID 23673625)
32. Dendrogenin A inhibits ChEH (EPHX2) (PMID 23673625)
33. Cholestane-3β, 5α,6β-triol is converted to 3β,5α-Dihydroxycholestan-6-one (catalysed by HSD11B2; PMID 23673625)
34. Cholestane-3β, 5α,6β-triol leads to NPC1; NP type B; NP type A (dashed line; Biomarker for)
35. 24S-hydroxycholesterol binds INSIG (INSIG1) (PMID 17428920)
36. 24S-hydroxycholesterol -- 24S-Hydroxycholesterol [blood-brain barrier]
37. 24S-hydroxycholesterol is converted to 7α,24S-Dihydroxycholesterol, (catalysed by CYP39A1; PMID 31698146, 10748047, 24309898)
38. 24S-hydroxycholesterol binds (LXR-alpha (PETE), LXR-beta (NR1H2)) (PMID 9013544)
39. 24S-Hydroxycholesterol [blood-brain barrier] -- 24S-hydroxycholesterol
40. 7α,24S-Dihydroxycholesterol, is converted to 7α,24S-Dihydroxycholest -4-en-3-one (catalysed by HSD3B7; PMID 31698146)
41. 7α,24S-Dihydroxycholest -4-en-3-one is converted to 7α,24S-Dihydroxy-3-oxocholest -4-en-(25R)26-oic acid (catalysed by CYP27A1; PMID 31698146)
42. 7α,24S-Dihydroxy-3-oxocholest -4-en-(25R)26-oic acid -- 7α,24S-Dihydroxy-3-oxocholest- 4-en-(25R)26-oic acid [peroxisomal side-chain shortening]
43. 7α,24S-Dihydroxy-3-oxocholest- 4-en-(25R)26-oic acid [peroxisomal side-chain shortening] is converted to 7α,24S-Dihydroxy-3-oxocholest- 4-en-(25R)26-oyl CoA [peroxisomal side-chain shortening] (catalysed by BACS (SLC27A5) [peroxisomal side-chain shortening], VLCS (SLC27A2) [peroxisomal side-chain shortening]; PMID 31698146)
44. 7α,24S-Dihydroxy-3-oxocholest- 4-en-(25R)26-oyl CoA [peroxisomal side-chain shortening] is converted to 7α-Hydroxy-3,24-bisoxocholest-4- en-(25R)26-oyl-CoA [peroxisomal side-chain shortening] (catalysed by LBP [peroxisomal side-chain shortening]; PMID 31698146)
45. 7α-Hydroxy-3,24-bisoxocholest-4- en-(25R)26-oyl-CoA [peroxisomal side-chain shortening] is converted to 7α-Hydroxy-3-oxochol- 4-en-24-oyl-CoA [peroxisomal side-chain shortening] + LKDMN [peroxisomal side-chain shortening] (catalysed by SCPx (SCP2); PMID 31698146)
46. 7α-Hydroxy-3-oxochol- 4-en-24-oyl-CoA [peroxisomal side-chain shortening] is converted to 7α-Hydroxy-3-oxochol- 4-en-24-oic acid [peroxisomal side-chain shortening] (catalysed by (ACOT1, ACOT, ACOT2, ACOT4, ACOT6, ACOT7, ACOT8, ACOT9, ACOT11, ACOT12, ACOT13, ACOT7L (LOC344967), ACOT15 (THEM5)); PMID 31698146, 22465940, 11673457)
47. 7α-Hydroxy-3-oxochol- 4-en-24-oyl-CoA [peroxisomal side-chain shortening] is converted to 7α-Hydroxy-3-oxochol- 4-en-24-oyl-glycine [peroxisomal side-chain shortening] + FHCA [peroxisomal side-chain shortening] (catalysed by BAAT; PMID 31698146, 22465940, 11673457)
48. 7α-Hydroxy-3-oxochol- 4-en-24-oyl-CoA [peroxisomal side-chain shortening] is converted to 7α-Hydroxy-3-oxochol- 4-en-24-oyl-taurine (catalysed by DBP; PMID 31698146)
49. 7α-Hydroxy-3-oxochol- 4-en-24-oic acid [peroxisomal side-chain shortening] leads to Chenodeoxycholic acid [peroxisomal side-chain shortening] (catalysed by AKR1C4, AKR1D1)
50. 7α-Hydroxy-3-oxochol- 4-en-24-oyl-glycine [peroxisomal side-chain shortening] is converted to 7α-Hydroxy-3-oxochol- 4-en-24-oic acid [peroxisomal side-chain shortening] (PMID 31698146)
51. 25-Hydroxycholesterol is converted to 7α,25-Dihydroxycholesterol + HSDB (catalysed by CYP7B1; Rhea 24309; PMID 10588945, 12543708, 10748047, 24491228, 7925343, 31698146)
52. 7α,25-Dihydroxycholesterol is converted to 7α,25-Dihydroxycholest -4-en-3-one (catalysed by HSD3B7; Exact route for metabolism of 7alpha,25-diHCO are still to be fully established [PMID:31698146]; PMID 31698146)
53. 7α,25-Dihydroxycholesterol binds EBI2 (GPR183) ("7α,25-diHC is a potent agonist of the G protein-coupled receptor EBI2 (GPR183). 7α,25-diHC acts as a chemoattractant for immune cells expressing EBI2 by directing cell migration." Research findings in Mouse (Mus musculus) . [PMID: PubMed 21796212., 21796211].; PMID 21796212, 21796211)
54. 7α,25-Dihydroxycholest -4-en-3-one is converted to 7α,25-Dihydroxy-3-oxocholest -4-en-26-oic acid (catalysed by CYP27A1; PMID 31698146)
55. 7α,25-Dihydroxycholest -4-en-3-one is converted to 7α,12α,25-Trihydroxycholest -4-en-3-one (catalysed by CYP8B1; PMID 31698146)
56. 7α,12α,25-Trihydroxycholest -4-en-3-one is converted to 7α,12α,24,25-Tetrahydroxycholest -4-en-3-one (catalysed by CYP3A4; PMID 31698146, 28322867)
57. 7α,12α,24,25-Tetrahydroxycholest -4-en-3-one is converted to 7α,12α,25-Trihydroxycholest -4-en-3,24-dione (PMID 31698146, 28322867)
58. 7α,12α,25-Trihydroxycholest -4-en-3,24-dione is converted to 7α,12α-Dihydroxy-3-oxochol-4-en-24-oic (PMID 31698146, 30578919)
59. 7α,12α-Dihydroxy-3-oxochol-4-en-24-oic is converted to Cholic acid (catalysed by AKR1C4, AKR1D1; PMID 31698146, 30578919)
60. 7α-Hydroxycholesterol is converted to 7α,(25R)26-Dihydroxycholesterol + CTX (catalysed by CYP27A1; (25R)26-hydroxylated)
61. 7α-Hydroxycholesterol is converted to 7α−Hydroxycholest -4-en-3-one (catalysed by HSD3B7; Rhea 11897; oxidation; PMID 31698146)
62. 7α-Hydroxycholesterol -- 7α-Hydroxycholesterol
63. 7α,(25R)26-Dihydroxycholesterol binds ROR-γt (RORC) ("7β,26-dihydroxycholesterol (7β,26-diHC), presumably the 25R-epimer, as a potent agonist for RORγt" Research findings in Mouse (Mus musculus) .; PMID 25092323)
64. 7α,(25R)26-Dihydroxycholesterol binds EBI2 (GPR183)
65. 7α,(25R)26-Dihydroxycholesterol is converted to 3β,7α-Dihydroxycholest -5-en-(25R)26-oic acid (catalysed by CYP27A1; PMID 31698146)
66. 7α,(25R)26-Dihydroxycholesterol is converted to 7α,(25R)26−Dihydroxycholest -4-en-3-one (catalysed by HSD3B7; PMID 31698146)
67. 3β,7α-Dihydroxycholest -5-en-(25R)26-oic acid is converted to 7α-Hydroxy-3- oxocholest-4-en- (25R)26-oic acid (catalysed by HSD3B7; PMID 31698146)
68. 3β,7α-Dihydroxycholest -5-en-(25R)26-oic acid binds (LXR-alpha (PETE), LXR-beta (NR1H2)) (PMID 11089551, 25271621, 19996111)
69. 7α-Hydroxy-3- oxocholest-4-en- (25R)26-oic acid is converted to 7α,12α-Dihydroxy -3-oxocholest-4-en- (25R)26-oic acid (catalysed by CYP8B1; PMID 31698146)
70. 7α-Hydroxy-3- oxocholest-4-en- (25R)26-oic acid -- 7α-Hydroxy-3-oxocholest -4-en-(25R)26-oic acid
71. 7α,12α-Dihydroxy -3-oxocholest-4-en- (25R)26-oic acid is converted to 7α,12α-Dihydroxy-3-oxo-5β- cholestan-(25R)26-oic acid (catalysed by AKR1D1; PMID 31698146)
72. 7α,12α-Dihydroxy-3-oxo-5β- cholestan-(25R)26-oic acid is converted to 3α,7α,12α−Trihydroxy-5β-cholestan -(25R)26-oic acid (catalysed by AKR1C4; PMID 31698146)
73. 3α,7α,12α−Trihydroxy-5β-cholestan -(25R)26-oic acid is converted to Cholic acid (catalysed by BACS (SLC27A5), AMACR, ACOX2, SCPx (SCP2), ACOT)
74. 7α-Hydroxy-3-oxocholest -4-en-(25R)26-oic acid is converted to 7α-Hydroxy-3-oxocholest-4-en -(25R)26-oyl-CoA [peroxisomal side-chain shortening] (catalysed by BACS (SLC27A5) [peroxisomal side-chain shortening], VLCS (SLC27A2) [peroxisomal side-chain shortening]; PMID 31698146)
75. 7α-Hydroxy-3-oxocholest-4-en -(25R)26-oyl-CoA [peroxisomal side-chain shortening] is converted to 7α-Hydroxy-3-oxocholest -4-en-(25S)26-oyl-CoA [peroxisomal side-chain shortening] + AMACRD [peroxisomal side-chain shortening] (catalysed by AMACR [peroxisomal side-chain shortening]; PMID 31698146)
76. 7α-Hydroxy-3-oxocholest -4-en-(25S)26-oyl-CoA [peroxisomal side-chain shortening] is converted to 7α-Hydroxy-3-oxocholest- 4,24(E)-dien-26-oyl-CoA [peroxisomal side-chain shortening] + CBAS6 [peroxisomal side-chain shortening] (catalysed by ACOX2 [peroxisomal side-chain shortening]; double bond with E stereochemistry between C-24 and C-25; PMID 31698146)
77. 7α-Hydroxy-3-oxocholest- 4,24(E)-dien-26-oyl-CoA [peroxisomal side-chain shortening] is converted to 7α,24R-Dihydroxy-3-oxocholest- 4-en-(25R)26-oyl-CoA [peroxisomal side-chain shortening] + DBPD [peroxisomal side-chain shortening] (catalysed by DBP [peroxisomal side-chain shortening]; hydrolysis; PMID 31698146)
78. 7α-Hydroxy-3-oxocholest- 4,24(E)-dien-26-oyl-CoA [peroxisomal side-chain shortening] is converted to 7α,24S-Dihydroxy-3-oxocholest- 4-en-(25R)26-oyl CoA [peroxisomal side-chain shortening] (catalysed by LBP [peroxisomal side-chain shortening]; PMID 31698146)
79. 7α,24R-Dihydroxy-3-oxocholest- 4-en-(25R)26-oyl-CoA [peroxisomal side-chain shortening] is converted to 7α-Hydroxy-3,24-bisoxocholest-4- en-(25R)26-oyl-CoA [peroxisomal side-chain shortening] + DBPD [peroxisomal side-chain shortening] (catalysed by DBP [peroxisomal side-chain shortening]; oxidised by HSD activity of DBP; PMID 31698146)
80. 7α,(25R)26−Dihydroxycholest -4-en-3-one is converted to 7α-Hydroxy-3- oxocholest-4-en- (25R)26-oic acid (catalysed by CYP27A1; PMID 31698146)
81. 7α,(25R)26−Dihydroxycholest -4-en-3-one is converted to 7α, 12α,(25R)26− Trihydroxycholest -4-en-3-one (catalysed by CYP8B1; PMID 31698146)
82. 7α, 12α,(25R)26− Trihydroxycholest -4-en-3-one is converted to 7α,12α-Dihydroxy -3-oxocholest-4-en- (25R)26-oic acid (catalysed by CYP27A1; PMID 31698146)
83. 7α, 12α,(25R)26− Trihydroxycholest -4-en-3-one is converted to 7α,12α,(25R)26- Trihydroxy-5β- cholestan-3-one (catalysed by AKR1D1; PMID 31698146)
84. 7α,12α,(25R)26- Trihydroxy-5β- cholestan-3-one is converted to 7α,12α-Dihydroxy-3-oxo-5β- cholestan-(25R)26-oic acid (catalysed by CYP27A1; PMID 31698146)
85. 7α,12α,(25R)26- Trihydroxy-5β- cholestan-3-one is converted to 5β-Cholestane- 3α,7α,12α,(25R)26- tetrol (catalysed by AKR1C4; PMID 31698146)
86. 5β-Cholestane- 3α,7α,12α,(25R)26- tetrol is converted to 3α,7α,12α−Trihydroxy-5β-cholestan -(25R)26-oic acid (catalysed by CYP27A1; PMID 31698146)
87. 7α−Hydroxycholest -4-en-3-one is converted to 7α,(25R)26−Dihydroxycholest -4-en-3-one (catalysed by CYP27A1; PMID 31698146)
88. 7α−Hydroxycholest -4-en-3-one is converted to 7α,12α−Dihydroxycholest -4-en-3-one (catalysed by CYP8B1; PMID 31698146)
89. 7α−Hydroxycholest -4-en-3-one binds PXR (NR1I2):7α−Hydroxycholest -4-en-3-one complex (PMID 12569201)
90. 7α,12α−Dihydroxycholest -4-en-3-one is converted to 7α, 12α,(25R)26− Trihydroxycholest -4-en-3-one (catalysed by CYP27A1; PMID 31698146)
91. 7α,12α−Dihydroxycholest -4-en-3-one is converted to 7α,12α−Dihydroxy-5β-cholestan -3-one (catalysed by AKR1D1; reduction reaction; PMID 31698146)
92. 7α,12α−Dihydroxy-5β-cholestan -3-one is converted to 7α,12α,(25R)26- Trihydroxy-5β- cholestan-3-one (catalysed by CYP27A1; PMID 31698146)
93. 7α,12α−Dihydroxy-5β-cholestan -3-one is converted to 5β-Cholestane-3α,7α,12α−triol (catalysed by AKR1C4; PMID 31698146)
94. 5β-Cholestane-3α,7α,12α−triol is converted to 5β-Cholestane- 3α,7α,12α,(25R)26- tetrol (catalysed by CYP27A1; PMID 31698146)
95. PXR (NR1I2):7α−Hydroxycholest -4-en-3-one complex stimulates CYP3A4 (PMID 12569201)
96. 7α-Hydroxycholesterol is converted to 7α,25-Dihydroxycholesterol (catalysed by CYP3A4; Reaction also occurs in mouse: CYP3A11; PMID 31698146)
97. 7α-Hydroxycholesterol is converted to 7α(25S)26- Dihydroxycholesterol (catalysed by CYP3A4; PMID 31698146)
98. 7α,25-Dihydroxycholesterol is converted to 7α,25-Dihydroxycholest -4-en-3-one (catalysed by HSD3B7; Rhea 47157; PMID 31698146)
99. 7α,25-Dihydroxycholesterol stimulates EBI2 (GPR183) (PMID 31698146, 30471425)
100. 7α(25S)26- Dihydroxycholesterol stimulates EBI2 (GPR183) (PMID 31698146, 30471425)
101. 7α(25S)26- Dihydroxycholesterol is converted to 7α(25S)26-Dihydroxycholest -4-en-3-one (catalysed by HSD3B7; PMID 31698146)
102. (25R)26-Hydroxycholesterol binds INSIG (INSIG1) (PMID 17428920)
103. (25R)26-Hydroxycholesterol is converted to 7α,(25R)26-Dihydroxycholesterol + SPG5 (catalysed by CYP7B1)
104. (25R)26-Hydroxycholesterol is converted to 3β-Hydroxycholest -5-en-(25R)-26-oic acid + CTX (catalysed by CYP27A1; PMID 31698146)
105. (25R)26-Hydroxycholesterol binds (Estrogen receptor alpha (ESR1), Estrogen receptor beta (ESR2)) ("(25R)26-HC is a selective estrogen receptor (ER) modulator, expressed in vascular cells." [PMID: 17873880]; PMID 17873880, 24288332, 17872378, 28923174)
106. (25R)26-Hydroxycholesterol binds (LXR-alpha (PETE), LXR-beta (NR1H2)) (PMID 24288332, 11089551, 25271621, 19996111)
107. 3β-Hydroxycholest -5-en-(25R)-26-oic acid is converted to 3β,7α-Dihydroxycholest -5-en-(25R)26-oic acid (catalysed by CYP7B1; PMID 31698146)
108. 3β-Hydroxycholest -5-en-(25R)-26-oic acid binds (LXR-alpha (PETE), LXR-beta (NR1H2)) (PMID 11089551, 25271621, 19996111)

Gene products (53): SULT2A1, UGT3A1, SULT2B1, INSIG1, CYP3A4, IL17A, AKR1C4, CYP7B1, SLC27A5, AKR1D1, CYP27A1, DHCR7, HSD3B7, ACOT1, GPR183, CYP8B1, DBP, PETE, ACOX2, EBP, BAAT, AMACR, SCP2, ESR1, LBP, NR1I2, RORC, SLC27A2, CYP7A1, CH25H, CYP46A1, EPHX2, IL17B, IL17C, IL17D, IL25, IL17F, ESR2, NR1H2, CYP39A1, ACOT2, ACOT4, ACOT6, ACOT7, ACOT8, ACOT9, ACOT11, ACOT12, ACOT13, LOC344967, THEM5, HSD11B1, HSD11B2

Small molecules: 3beta-hydroxy-7beta-N-acetylglucosaminyl chol-5-en-24-oyltaurine (LIPID MAPS LMST04010472), BA-delta5-3beta,7beta-diol 7betaGlcNAc (LIPID MAPS LMST04010467), 3beta-hydroxy-7beta-N-acetylglucosaminyl chol-5-en-24-oylglycine (LIPID MAPS LMST04010471), 5,6-epoxycholesterol sulfate (LIPID MAPS LMST05020067), 3beta-Sulfooxy-7beta-N-acetylglucosaminyl chol-5-en-24-oic acid (LIPID MAPS LMST04010468), 7α,24R-Dihydroxy-3-oxocholest- 4-en-(25R)26-oyl-CoA (LIPID MAPS LMST04030256), 7α,12α−Dihydroxycholest -4-en-3-one (LIPID MAPS LMST04030114), 7β,(25R)26-Dihydroxycholesterol (LIPID MAPS LMST04030178), 7α-Hydroxy-3-oxocholest- 4,24(E)-dien-26-oyl-CoA (LIPID MAPS LMST04030258), histamine (Wikidata Q61233), 7α-Hydroxy-3-oxochol- 4-en-24-oyl-CoA (LIPID MAPS LMST04010462), 7α(25S)26- Dihydroxycholesterol (LIPID MAPS LMST01010466), 3α,7α,12α−Trihydroxy-5β-cholestan -(25R)26-oic acid (LIPID MAPS LMST04030151), 7α-Hydroxy-3-oxochol- 4-en-24-oyl-taurine (LIPID MAPS LMST05040022), Dendrogenin A (LIPID MAPS LMST05050025), 5β-Cholestane- 3α,7α,12α,(25R)26- tetrol (LIPID MAPS LMST04030160), Cholesterol (LIPID MAPS LMST01010001), 7α,24S-Dihydroxy-3-oxocholest- 4-en-(25R)26-oic acid (LIPID MAPS LMST04030247), 7α,25-Dihydroxycholest -4-en-3-one (LIPID MAPS LMST04030107), 7α-Hydroxy-3-oxocholest -4-en-(25S)26-oyl-CoA (LIPID MAPS LMST04030253), 24S-hydroxycholesterol (LIPID MAPS LMST01010019), 7α-Hydroxy-3-oxocholest-4-en -(25R)26-oyl-CoA (LIPID MAPS LMST04030252), 7α,24S-Dihydroxy-3-oxocholest- 4-en-(25R)26-oyl CoA (LIPID MAPS LMST04030251), 7α,12α,(25R)26- Trihydroxy-5β- cholestan-3-one (LIPID MAPS LMST04030246), 3β,7α-Dihydroxycholest -5-en-(25R)26-oic acid (LIPID MAPS LMST04030241), 7α,25-Dihydroxycholesterol (LIPID MAPS LMST04030166), 7α-Hydroxy-3-oxochol- 4-en-24-oic acid (LIPID MAPS LMST04010239), 7α-Hydroxy-3-oxochol- 4-en-24-oyl-glycine (LIPID MAPS LMST05030020), 7α−Hydroxycholest -4-en-3-one (LIPID MAPS LMST04030123), 7α-Hydroxy-3,24-bisoxocholest-4- en-(25R)26-oyl-CoA (LIPID MAPS LMST04030254), 5α,6α-Epoxycholesterol (LIPID MAPS LMST01010011), Cholestane-3β, 5α,6β-triol (LIPID MAPS LMST01010510), 7β-Hydroxycholesterol (LIPID MAPS LMST01010047), 7α-Hydroxycholesterol (LIPID MAPS LMST01010013), 25-Hydroxycholesterol (LIPID MAPS LMST01010018), (25R)26-Hydroxycholesterol (LIPID MAPS LMST01010088), 7α,(25R)26-Dihydroxycholesterol (LIPID MAPS LMST01010462), 7α−Hydroxycholest -4-en-3-one (CHEBI:17899), 7α(25S)26-Dihydroxycholest -4-en-3-one (LIPID MAPS LMST01010465), 7α,12α−Dihydroxy-5β-cholestan -3-one (LIPID MAPS LMST04030113), 5β-Cholestane-3α,7α,12α−triol (LIPID MAPS LMST04030035), 3β-Hydroxycholest -5-en-(25R)-26-oic acid (LIPID MAPS LMST04030072), 7α,(25R)26−Dihydroxycholest -4-en-3-one (LIPID MAPS LMST01010463), 7α-Hydroxy-3- oxocholest-4-en- (25R)26-oic acid (LIPID MAPS LMST04030242), 7α, 12α,(25R)26− Trihydroxycholest -4-en-3-one (LIPID MAPS LMST01010464), 7α,12α-Dihydroxy -3-oxocholest-4-en- (25R)26-oic acid (LIPID MAPS LMST04030243),
7α,12α-Dihydroxy-3-oxo-5β- cholestan-(25R)26-oic acid (LIPID MAPS LMST04030245), 7α,12α,25-Trihydroxycholest -4-en-3-one (LIPID MAPS LMST04030105), 7α,25-Dihydroxy-3-oxocholest -4-en-26-oic acid (LIPID MAPS LMST04030263), 7α,12α-Dihydroxy-3-oxochol-4-en-24-oic (LIPID MAPS LMST04010241), 7α,12α,25-Trihydroxycholest -4-en-3,24-dione (LIPID MAPS LMST04030249), Cholic acid (LIPID MAPS LMST04010001), 7α,12α,24,25-Tetrahydroxycholest -4-en-3-one (LIPID MAPS LMST04030248), 7α,24S-Dihydroxycholest -4-en-3-one (LIPID MAPS LMST04030216), 7α,24S-Dihydroxy-3-oxocholest -4-en-(25R)26-oic acid (LIPID MAPS LMST04030247), 7α,24S-Dihydroxycholesterol, (LIPID MAPS LMST04030168), 24S-Hydroxycholesterol (LIPID MAPS LMST01010019), 7α-Hydroxy-3-oxocholest -4-en-(25R)26-oic acid (LIPID MAPS LMST04030242), Chenodeoxycholic acid (LIPID MAPS LMST04010032), 3β,7β-Dihydroxycholest-5-en(25R)26-oic acid (LIPID MAPS LMST04030235), 3β,7β-Dihydroxychol-5-en-24-oic acid (LIPID MAPS LMST04010218), 7-Dehydrocholesterol (LIPID MAPS LMST01010069), 7-Oxocholesterol (LIPID MAPS LMST01010049), 26-Hydroxy-7-oxocholesterol (LIPID MAPS LMST04030180), 3β-Hydroxy-7-oxocholest-5-en- (25R)26-oic acid (LIPID MAPS LMST04030239), 3β-Hydroxy-7-oxochol-5-en- 24-oic acid (LIPID MAPS LMST04010394), 3β,5α-Dihydroxycholestan-6-one (LIPID MAPS LMST01010126)

Linked pathways: 7-Oxocholesterol and 7β-Hydroxycholesterol pathways
Diagram labels: Wolman disease; Blood-brain barrier; 24S- and 25- Hydroxylase pathway; Reduction and oxidation (presumably by AKR1D1 and AKR1C4) may precede before or after 24-hydroxylation.; Label; 25-hydroxylase pathway; Based on Fig. 1 [PMID:31698146]; Based on Fig. 2 [PMID:31698146]; 7α-Hydroxylase pathway: neutral/classical pathway of bile acid biosynthesis; Peroxisomal side-chain shortening; Based on Fig. 3 [PMID:31698146]
Notes on components:
- CYP3A4: Reaction also occurs in mouse: CYP3A11
- IL-17A (IL17A): "IL-17 familiy is essential in host defense and may play key pathogenic roles in autoimmune diseases." [PMID: 25092323]
- BACS (SLC27A5): Bile Acid CoA ligase (or synthetase)
- BACS (SLC27A5): microsomal protein mostly expressed in liver [PMID:24309898, 25409824(mouse)]
- 7α,12α−Dihydroxycholest -4-en-3-one: aka 7alpha-hydroxycholest-4-en-3-one
- CYP3A4: CYP3A11 in mouse is responsible for this conversion! [pmid:31698146;11454857]